hitachimycin biosynthetic gene cluster from Streptomyces scabrisporus (MIBiG BGC0001194)

Organism: Streptomyces scabrisporus (NCBI taxon 159449)
Biosynthetic class: PKS
Locus: LC008143.1
Annotation: completeness unknown, quality questionable.

Compounds
- hitachimycin: C29H35NO5, 477.2515 Da; SMILES C/C/1=C/[C@H]2C[C@@H](C(=C2C(=O)C[C@H](CC/C=C/C[C@@H](NC(=O)/C=C\C=C1)C3=CC=CC=C3)O)O)OC; bioactivity: antibacterial, antifungal, cytotoxic; database ids pubchem:6436205

Genes, in cluster order
- hitM1 (BAR73004.1): putative short-chain dehydrogenase. predicted role: biosynthetic, additional; domain order PKS_KR
- hitM2 (BAR73005.1): putative sugar phosphate isomerase/epimerase
- hitA (BAR73006.1): putative phenylalanine-2,3-aminomutase
- hitP1 (BAR73007.1): putative PKS (ACP-KS-AT-DH-KR-ACP-KS-AT-DH-ER-KR-ACP). predicted role: biosynthetic; domain order PKS_PP - PKS_KS(Modular-KS) - PKS_AT - PKS_DH - PKS_KR - PKS_PP - PKS_KS(Modular-KS) - PKS_AT - PKS_DH - PKS_ER - PKS_KR - ACP - PKS_Docking_Cterm
- hitB (BAR73008.1): putative ATP-dependent b-aminoacyl-ACP synthetase. predicted role: biosynthetic, additional; domain order AMP-binding
- hitC (BAR73009.1): putative ACP aminoacyltransferase. predicted role: biosynthetic, additional; domain order PKS_AT
- hitD (BAR73010.1): putative ACP. predicted role: biosynthetic, additional; domain order PP-binding
- hitE (BAR73011.1): putative ATP-dependent aminoacyl-ACP synthetase. predicted role: biosynthetic, additional; domain order AMP-binding
- hitR1 (BAR73012.1): putative TetR family transcriptional regulator. predicted role: regulatory
- hitM3 (BAR73013.1): putative cytochrome P450 monooxygenase. predicted role: biosynthetic, additional; domains p450
- hitM4 (BAR73014.1): putative 3-ketoacyl-ACP reductase. predicted role: biosynthetic, additional; domain order PKS_KR
- hitR2 (BAR73015.1): putative cold-shock protein (regulator)
- hitT1 (BAR73016.1): putative MFS transporter. predicted role: transport
- hitP2 (BAR73017.1): putative PKS (KS-AT-KR-ACP-KS-AT-DH-KR-ACP). predicted role: biosynthetic; domain order PKS_KS(Modular-KS) - PKS_AT - PKS_KR - ACP - PKS_KS(Modular-KS) - PKS_AT - PKS_DH - PKS_KR - ACP - PKS_Docking_Cterm
- hitF (BAR73018.1): putative amidohydrolase. predicted role: biosynthetic, additional; domains PF00561, Abhydrolase_6
- hitP3 (BAR73019.1): putative PKS (KS-AT-DH-KR-ACP-TE). predicted role: biosynthetic; domain order PKS_KS(Modular-KS) - PKS_AT - PKS_DH - PKS_KR - PKS_PP - Thioesterase
- hitP4 (BAR73020.1): putative PKS (KS-AT-DH-KR-ACP-KS-AT-DH-KR-ACP-KS-AT-DH-KR-ACP). predicted role: biosynthetic; domain order PKS_Docking_Nterm - PKS_KS(Modular-KS) - PKS_AT - PKS_DH - PKS_KR - PKS_PP - PKS_KS(Modular-KS) - PKS_AT - PKS_DH - PKS_KR - PKS_PP - PKS_KS(Modular-KS) - PKS_AT - PKS_DH - PKS_KR - ACP - PKS_Docking_Cterm
- hitP5 (BAR73021.1): putative PKS (KS-AT-KR-ACP). predicted role: biosynthetic; domain order PKS_Docking_Nterm - PKS_KS(Modular-KS) - PKS_AT - PKS_KR - PKS_PP - PKS_Docking_Cterm
- hitM5 (BAR73022.1): putative sugar phosphate isomerase/epimerase
- hitM6 (BAR73023.1): putative O-methyltransferase. predicted role: biosynthetic, additional; domains Methyltransf_3
- hitR3 (BAR73024.1): putative LuxR-family transcriptional regulator. predicted role: regulatory
- hitR4 (BAR73025.1): putative LuxR-family transcriptional regulator. predicted role: regulatory

References: PMID 25786909